Mutp53 accumulation in tumours is sustained by mechanical inputs through a mevalonate-RhoA-HDAC axis
The stiff RhoAd from mevalonate to mutant p53. Giovanni Sorrentino, et al. Cell Death Differ. 2018 Apr;25(4):643-645. PMC5864227, F1

Mutp53 accumulation in tumours is sustained by mechanical inputs through a mevalonate-RhoA-HDAC axis. Normal epithelial cells tune their contractility in response to tensional homoeostasis, but tumours exhibit altered mechanotransduction. During transformation, tumour-associated fibrosis generates a mechanically rigid matrix leading to integrin clustering and activation in focal adhesions. These complexes activate RhoA-dependent remodelling of filamentous actin and actomyosin contractility, thereby triggering Hsp90-mutp53 physical interaction and mutp53 stabilisation. This event requires HDAC6 and leads to functional inactivation of the MDM2 ubiquitin ligase. RhoA requires geranylgeranylation for proper membrane localisation and activation, using intracellular GGPP produced via the mevalonate (MVA) pathway, thus linking this metabolic pathway to transduction of mechanical signals and mutp53 stability. Inhibition of MVA flux using either statins or zoledronic acid, reduces intracellular levels of GGPP and consequently RhoA localisation and activation. Similar effects can be obtained blocking RhoA geranylgeranylation by treatment with inhibitors of GGTI protein geranylgeranyltransferase type I, such as GGTI-298. Therefore, administration of these treatments to cells growing on a rigid matrix in vitro, or to highly stiff tumours, can effectively interfere with cell mechanotransduction and thereby block mutp53 stabilisation and oncogenic activity

Text mining of the figure suggests these Homo sapiens genes: RHOA, HDAC6, MDM2
